CYP21A2 (cytochrome P450 family 21 subfamily A member 2)
Homo sapiens, PhosphoSitePlus regulatory sites

Protein type: EC 1.14.99.10; Lipid Metabolism - C21-steroid hormone; Oxidoreductase
UniProt: P08686

Modified sites with a known effect (1):
- S490 phosphorylation: PRGMGAHsPGQSQ__ | function: enzymatic activity, altered | note: Regulate steroidogenic enzyme activity | PMID 30580688
